MTMR8 (myotubularin related protein 8)
Signalling relations curated in SPIKE. Organism: Homo sapiens.

- Interacts with: MTMR9 (IP) [PMID 16189514]